EC 4.99.1.8: heme ligase (BRENDA)
Reaction: 2 ferriprotoporphyrin IX = beta-hematin
Class: Lyases > Other lyases > Sole sub-subclass for lyases that do not belong in the other subclasses
Synonyms: alpha-HDP, HDP, heme detoxification protein, heme-detoxification protein
MetaCyc pathways: hemoglobin degradation

Protein:
- Plasmodium falciparum, Plasmodium yoelii [Vinayak 2009, Jani 2008, Slater 1991, Wagner 2010, Shio 2010]
- F5BWX4; Plasmodium vinckei petteri [Soni 2015]
- HDP (Q8IL04); Plasmodium falciparum, Plasmodium falciparum NF54 [Nakatani 2013, Kattenberg 2012, Chugh 2013, Nakatani 2014, Gupta 2017, Kapishnikov 2017]

Natural substrates and products:
- ferriprotoporphyrin IX -> beta-hematin (hemozoin consists of an unusual polymer of hemes linked between the central ferric ion of one heme and a carboxylate side-group oxygen of another. The hemes are sequestered via this linkage into an insoluble product, providing a unique way for the malaria parasite to avoid the toxicity associated with soluble heme); Plasmodium falciparum [Slater 1991]

Substrates and products:
- ferriprotoporphyrin IX -> beta-hematin; Plasmodium falciparum [Jani 2008]
- ferriprotoporphyrin IX -> beta-hematin (HDP possesses 2.7 heme binding sites); Plasmodium yoelii [Jani 2008]
- ferriprotoporphyrin IX -> beta-hematin (hemozoin consists of an unusual polymer of hemes linked between the central ferric ion of one heme and a carboxylate side-group oxygen of another); Plasmodium falciparum [Slater 1991]
- ferriprotoporphyrin IX -> beta-hematin (product: beta-hematin is also called hemozoin); Plasmodium falciparum [Wagner 2010]
- ferriprotoporphyrin IX -> beta-hematin (product: beta-hematin is also called hemozoin or Malaria pigment); Plasmodium falciparum [Shio 2010]
- heme -> hemozoin; Plasmodium falciparum, Plasmodium falciparum NF54 [Nakatani 2013, Kattenberg 2012, Nakatani 2014]
- heme -> hemozoin (enzyme binds heme with a very high affinity, KD value 89 nM); Plasmodium vinckei petteri [Soni 2015]
- heme -> hemozoin (most efficient substrate); Plasmodium falciparum [Chugh 2013]
- oleoyl glycerol -> ?; Plasmodium falciparum [Chugh 2013]
- palmitoyl glycerol -> ?; Plasmodium falciparum [Chugh 2013]

Inhibitors (-):
- not inhibitory up to 0.04 mM: pyrimethamine; Plasmodium vinckei petteri [Soni 2015]
- Chloroquine; Plasmodium vinckei petteri [Soni 2015]
- diethyldicarbonate (histidine modification using diethyldicarbonate leads to reduction in heme binding and hemozoin formation); Plasmodium vinckei petteri [Soni 2015]
- mefloquine; Plasmodium vinckei petteri [Soni 2015]
- N-[2-[(7-methyl-2,3-dihydro-1H-inden-4-yl)oxy]-3-pyridinyl]-3,4-dihydro-2H-1,5-benzodioxepine-7-carboxamide (compound binds the modeled HDP structure in the heme/hemoglobin-binding pockets, and inhibits parasite growth in a dose-dependent manner); Plasmodium falciparum [Gupta 2017]

IC50:
- 0.01 mM for Chloroquine (pH 5.2, 37°C); Plasmodium vinckei petteri [Soni 2015]
- 0.025 mM for mefloquine (pH 5.2, 37°C); Plasmodium vinckei petteri [Soni 2015]

Function:
- physiological function (hemozoin is the main protective mechanism against heme toxicity in malaria parasites); Plasmodium falciparum [Wagner 2010]
- physiological function (identification of two heme binding sites and a hemoglobin binding site in Pf HDP. Treatment of Plasmodium falciparum 3D7 parasites with peptide corresponding to the hemoglobin binding domain results in food vacuole abnormalities similar to that seen with cysteine protease inhibitor, E-64); Plasmodium falciparum [Gupta 2017]
- physiological function (non-crystalline heme is stored within hemoglobin in the digestive vacuole, and then converted to crystallized heme with the assistance of the heme detoxification protein. A coupling exists between the rate of hemoglobin digestion and the rate of heme dimerization and crystallization. In vivo heme crystallization occurs at a rate of about 1000/s, which is close to the in vitro rate of heme dimerization measured for the heme detoxification protein (HDP). HDP may be primarily responsible for heme crystallization); Plasmodium falciparum [Kapishnikov 2017]

Localisation:
- cytosol; Plasmodium vinckei petteri [Soni 2015]
- extracellular (the parasite utilizes a circuitous outbound-inbound trafficking route by initially secreting HDP into the cytosol of infected red blood cells); Plasmodium falciparum [Jani 2008]
- food vacuole; Plasmodium falciparum [Jani 2008]
- vacuole; Plasmodium falciparum [Kapishnikov 2017]
- vacuole (digestive food vacuole); Plasmodium falciparum [Wagner 2010]
- vacuole (falcipain 2 coexists with heme detoxification protein and forms a hemozoin formation complex in the Plasmodium food vacuole); Plasmodium falciparum [Chugh 2013]

Source tissue:
- enzyme is expressed throughout the intra erythrocytic stages; Plasmodium vinckei petteri [Soni 2015]
- schizont; Plasmodium falciparum [Shio 2010]
- schizont (expression is increased in late trophozoite and schizont stages of parasite); Plasmodium vinckei petteri [Soni 2015]
- trophozoite (expression is increased in late trophozoite and schizont stages of parasite); Plasmodium vinckei petteri [Soni 2015]

Variants:
- the truncated enzyme proteins HDP3 (encoded by amino acids 88-205 of the full-length protein, representing the fasciclin domain) and HDP2 (encoded by amino acids 187 and lacking the fasciclin domain) are unable to produce hemozoin. The full-length enzyme is required for heme binding and hemozoin production activities of the protein; Plasmodium falciparum [Jani 2008]
- H122A (the mutant shows less than half of the wild type activity); Plasmodium falciparum [Nakatani 2014]
- H172A (the mutant shows 44% of the wild type activity); Plasmodium falciparum [Nakatani 2014]
- H175A (the mutant shows less than half of the wild type activity); Plasmodium falciparum [Nakatani 2014]
- H192A (the mutant shows decreased hemozoin formation activity compared to the wild type enzyme); Plasmodium falciparum [Nakatani 2014]
- H197A (the mutant shows less than half of the wild type activity); Plasmodium falciparum [Nakatani 2014]
- H44A (the mutant shows decreased hemozoin formation activity compared to the wild type enzyme); Plasmodium falciparum [Nakatani 2014]
- H44A/H58A/H70A/H79A/H122A/H172A/H175A/H192A/H197A (the mutant shows less than half of the wild type activity); Plasmodium falciparum [Nakatani 2014]
- H58A (the mutant shows decreased hemozoin formation activity compared to the wild type enzyme); Plasmodium falciparum [Nakatani 2014]
- H70A (the mutant shows decreased hemozoin formation activity compared to the wild type enzyme); Plasmodium falciparum [Nakatani 2014]
- H79A (the mutant shows decreased hemozoin formation activity compared to the wild type enzyme); Plasmodium falciparum [Nakatani 2014]

Subunits:
- x * 23000, recombinant non-tagged enzyme, SDS-PAGE; Plasmodium falciparum [Nakatani 2013]
- x * 25000, SDS-PAGE; Plasmodium falciparum [Chugh 2013]

Molecular weight:
- 23000 Da (x * 23000, recombinant non-tagged enzyme, SDS-PAGE); Plasmodium falciparum [Nakatani 2013]
- 25000 Da (x * 25000, SDS-PAGE); Plasmodium falciparum [Chugh 2013]

pH optimum:
- 3-4.4; Plasmodium falciparum [Jani 2008]
- 5.2 (assay at); Plasmodium vinckei petteri [Soni 2015]

pH range:
- 3-5.5; Plasmodium vinckei petteri [Soni 2015]
- 3.3-5.2 (pH 3.3-4.4: optimum, pH 5.2: about 75% of maximal activity, no activity above pH 5.6); Plasmodium falciparum [Jani 2008]

Thermal stability:
- 90 °C (10 min, 70% residual activity); Plasmodium vinckei petteri [Soni 2015]
- 94 °C (10 min, stable); Plasmodium falciparum [Jani 2008]

Cloning:
- expressed in Escherichia coli BL21(DE3) cells; Plasmodium falciparum [Nakatani 2013, Nakatani 2014]
- expression in Escherichia coli; Plasmodium yoelii, Plasmodium vinckei petteri [Jani 2008, Soni 2015]
- expression of full length enzyme in Escherichia coli, expression of two truncated enzyme proteins (HDP3 encoded by amino acids 88-205 of the full-length protein, representing the fasciclin domain and HDP2 encoded by amino acids 187 and lacking the fasciclin domain); Plasmodium falciparum [Jani 2008]

Purification:
- HiTrap Q column chromatography and Sephadex G25 gel filtration; Plasmodium falciparum [Nakatani 2014]
- HiTrap Q column chromatography and Superdex 75 gel filtration; Plasmodium falciparum [Nakatani 2013]
- native enzyme, full-length recombinant enzyme and truncated enzymes; Plasmodium falciparum [Jani 2008]
- recombinant enzyme; Plasmodium yoelii [Jani 2008]

Application:
- analysis (development of a high resolution correlative combination of cryo soft X-ray tomography to obtain 3D parasite ultrastructure with cryo X-ray fluorescence microscopy to measure heme concentrations); Plasmodium falciparum [Kapishnikov 2017]
- medicine (HDP is a conserved target for future antimalarial development); Plasmodium falciparum [Vinayak 2009]
- medicine (involvement of heme detoxification protein in the process of formation of hemozoin suggests that it could be a malaria drug target); Plasmodium falciparum, Plasmodium yoelii [Jani 2008]

Names used:
- alpha-HDP; Plasmodium falciparum [Chugh 2013]
- HDP; Plasmodium falciparum, Plasmodium yoelii [Vinayak 2009, Jani 2008, Wagner 2010, Nakatani 2013, Kattenberg 2012, Chugh 2013, Nakatani 2014]
- heme detoxification protein; Plasmodium falciparum, Plasmodium yoelii [Vinayak 2009, Jani 2008, Nakatani 2013, Kattenberg 2012, Chugh 2013, Nakatani 2014]
- heme-detoxification protein; Plasmodium falciparum [Wagner 2010]

References:
[Vinayak 2009] Vinayak, S.; Rathore, D.; Kariuki, S.; Slutsker, L.; Shi, Y.P.; Villegas, L.; Escalante, A.A.; Udhayakumar, V. Limited genetic variation in the Plasmodium falciparum heme detoxification protein (HDP) (2009), Infect. Genet. Evol., 9, 286-289.
[Jani 2008] Jani, D.; Nagakatti, R.; Beatty, W.; Angel, R.; Slebodnick, C.; Andersen, J.; Kumar, S.; Rathore, D. HDP - a novel heme detoxification protein from the malaria parasite (2008), PLos Pathog., 4, e1000053.
[Slater 1991] Slater, A.F.G.; Swiggard, W.J.; Orton, B.R.; Flitter, W.D.; Goldberg, D.E.; Cerami, A.; Henderson, G.B. An iron-carboxylate bond links the heme units of malaria pigment (1991), Proc. Natl. Acad. Sci. USA, 88, 325-329.
[Wagner 2010] Wagner, H. Hemozoin: malaria's built-in adjuvant and TLR9 agonist (2010), Cell Host Microbe, 7, 5-6.
[Shio 2010] Shio, M.; Kassa, F.; Bellemare, M.; Olivier, M. Innate inflammatory response to the malarial pigment hemozoin (2010), Microbes Infect., 12, 889-899.
[Nakatani 2013] Nakatani, K.; Ishikawa, H.; Aono, S.; Mizutani, Y. Heme-binding properties of heme detoxification protein from Plasmodium falciparum (2013), Biochem. Biophys. Res. Commun., 439, 477-480.
[Kattenberg 2012] Kattenberg, J.H.; Versteeg, I.; Migchelsen, S.J.; Gonzalez, I.J.; Perkins, M.D.; Mens, P.F.; Schallig, H.D. New developments in malaria diagnostics: monoclonal antibodies against Plasmodium dihydrofolate reductase-thymidylate synthase, heme detoxification protein and glutamate rich protein (2012), mAbs, 4, 120-126.
[Chugh 2013] Chugh, M.; Sundararaman, V.; Kumar, S.; Reddy, V.S.; Siddiqui, W.A.; Stuart, K.D.; Malhotra, P. Protein complex directs hemoglobin-to-hemozoin formation in Plasmodium falciparum (2013), Proc. Natl. Acad. Sci. USA, 110, 5392-5397.
[Nakatani 2014] Nakatani, K.; Ishikawa, H.; Aono, S.; Mizutani, Y. Identification of essential histidine residues involved in heme binding and hemozoin formation in heme detoxification protein from Plasmodium falciparum (2014), Sci. Rep., 4, 6137.
[Soni 2015] Soni, A.; Goyal, M.; Prakash, K.; Bhardwaj, J.; Siddiqui, A.J.; Puri, S.K. Cloning, expression and functional characterization of heme detoxification protein (HDP) from the rodent malaria parasite Plasmodium vinckei (2015), Gene, 566, 109-119 .
[Gupta 2017] Gupta, P.; Mehrotra, S.; Sharma, A.; Chugh, M.; Pandey, R.; Kaushik, A.; Khurana, S.; Srivastava, N.; Srivastava, T.; Deshmukh, A.; Panda, A.; Aggarwal, P.; Bhavesh, N.S.; Bhatnagar, R.K.; Mohmmed, A.; Gupta, D.; Malhotra, P. Exploring heme and hemoglobin binding regions of Plasmodium heme detoxification protein for new antimalarial discovery (2017), J. Med. Chem., 60, 8298-8308 .
[Kapishnikov 2017] Kapishnikov, S.; Grolimund, D.; Schneider, G.; Pereiro, E.; McNally, J.; Als-Nielsen, J.; Leiserowitz, L. Unraveling heme detoxification in the malaria parasite by in situ correlative X-ray fluorescence microscopy and soft X-ray tomography (2017), Sci. Rep., 7, 7610 .